A compound

Properties
- Formula: C6H4NO
- Exact mass: 106.0293
- Mol weight: 106.10

Reactions
- Isoniazid + Hydrogen peroxide <=> this compound + Diimine + 2 H2O (R11906, EC 1.11.1.21, 1.11.2.2)
- this compound + NAD+ <=> Isonicotinoyl-NAD adduct (R11907)
- this compound + NADP+ <=> Isonicotinoyl-NADP adduct (R11909)

Pathways
- Drug metabolism - other enzymes (map00983)

This compound is Isonicotinoyl radical.
KEGG compound C21754

Cross-references
- PubChem: 354264348
